Glycochenodeoxycholic Acid
Salmo salar, Comparative Toxicogenomics Database, MeSH D005999

Effects on cell and tissue processes:
- [Dichlorodiphenyl Dichloroethylene affects lipid metabolic process] which results in increased abundance of Glycochenodeoxycholic Acid, in Hepatocytes, Cells, Cultured (PMID 29148584)
